TUT4 (zinc finger, CCHC domain containing 11)
Signalling relations curated in SPIKE. Organism: Homo sapiens.

Upstream: ATM regulates (effect not stated) TUT4 by phosphorylation [Matsuoka 2007, PMID 17525332]